C1y-C2x:C5a-*:C1y+C2x-C2y+C2x; C1y-C2y:*-*:C1y+C1y+C6a-C1y+C2x+C6a
KEGG reaction class RC02186 (atom-type changes at the reaction centre, the different atoms and the matched atoms)

## Substrate-product pairs
Isochorismate / 2-Succinyl-5-enolpyruvyl-6-hydroxy-3-cyclohexene-1-carboxylate

## Reactions
Isochorismate + 2-Oxoglutarate <=> 2-Succinyl-5-enolpyruvyl-6-hydroxy-3-cyclohexene-1-carboxylate + CO2 (R08165)

## Pathways
Ubiquinone and other terpenoid-quinone biosynthesis (rn00130)
Metabolic pathways (rn01100)
Biosynthesis of secondary metabolites (rn01110)
Biosynthesis of cofactors (rn01240)

## Orthologs
2-succinyl-5-enolpyruvyl-6-hydroxy-3-cyclohexene-1-carboxylate synthase [EC:2.2.1.9] (K02551)
isochorismate synthase / 2-succinyl-5-enolpyruvyl-6-hydroxy-3-cyclohexene-1-carboxylate synthase / 2-succinyl-6-hydroxy-2,4-cyclohexadiene-1-carboxylate synthase / o-succinylbenzoate synthase [EC:5.4.4.2 2.2.1.9 4.2.99.20 4.2.1.113] (K14759)
